Curated chemical-gene interactions, Comparative Toxicogenomics Database (part 7 of 8)
Organism: Bos taurus

- [CYP1A1 protein affects the susceptibility to the compound] which affects the expression of SYNGR3 mRNA (PMID 38834875)
- [CYP1A1 protein affects the susceptibility to the compound] which affects the expression of SYNPO2 mRNA (PMID 38834875)
- [CYP1A1 protein affects the susceptibility to the compound] which affects the expression of SYT4 mRNA (PMID 38834875)
- [CYP1A1 protein affects the susceptibility to the compound] which affects the expression of SYTL4 mRNA (PMID 38834875)
- [CYP1A1 protein affects the susceptibility to the compound] which affects the expression of TAB2 mRNA (PMID 38834875)
- [CYP1A1 protein affects the susceptibility to the compound] which affects the expression of TACC1 mRNA (PMID 38834875)
- [CYP1A1 protein affects the susceptibility to the compound] which affects the expression of TADA2B mRNA (PMID 38834875)
- [CYP1A1 protein affects the susceptibility to the compound] which affects the expression of TAF15 mRNA (PMID 38834875)
- [CYP1A1 protein affects the susceptibility to the compound] which affects the expression of TAF4 mRNA (PMID 38834875)
- [CYP1A1 protein affects the susceptibility to the compound] which affects the expression of TAGLN mRNA (PMID 38834875)
- [CYP1A1 protein affects the susceptibility to the compound] which affects the expression of TANC1 mRNA (PMID 38834875)
- [CYP1A1 protein affects the susceptibility to the compound] which affects the expression of TAOK1 mRNA (PMID 38834875)
- [CYP1A1 protein affects the susceptibility to the compound] which affects the expression of TARDBP mRNA (PMID 38834875)
- [CYP1A1 protein affects the susceptibility to the compound] which affects the expression of TARS1 mRNA (PMID 38834875)
- [CYP1A1 protein affects the susceptibility to the compound] which affects the expression of TASOR2 mRNA (PMID 38834875)
- [CYP1A1 protein affects the susceptibility to the compound] which affects the expression of TBC1D10B mRNA (PMID 38834875)
- [CYP1A1 protein affects the susceptibility to the compound] which affects the expression of TBC1D15 mRNA (PMID 38834875)
- [CYP1A1 protein affects the susceptibility to the compound] which affects the expression of TBC1D23 mRNA (PMID 38834875)
- [CYP1A1 protein affects the susceptibility to the compound] which affects the expression of TBC1D9 mRNA (PMID 38834875)
- [CYP1A1 protein affects the susceptibility to the compound] which affects the expression of TBL1XR1 mRNA (PMID 38834875)
- [CYP1A1 protein affects the susceptibility to the compound] which affects the expression of TBX2 mRNA (PMID 38834875)
- [CYP1A1 protein affects the susceptibility to the compound] which affects the expression of TCAIM mRNA (PMID 38834875)
- [CYP1A1 protein affects the susceptibility to the compound] which affects the expression of TCEA1 mRNA (PMID 38834875)
- [CYP1A1 protein affects the susceptibility to the compound] which affects the expression of TCEAL8 mRNA (PMID 38834875)
- [CYP1A1 protein affects the susceptibility to the compound] which affects the expression of TCERG1 mRNA (PMID 38834875)
- [CYP1A1 protein affects the susceptibility to the compound] which affects the expression of TCF12 mRNA (PMID 38834875)
- [CYP1A1 protein affects the susceptibility to the compound] which affects the expression of TCHP mRNA (PMID 38834875)
- [CYP1A1 protein affects the susceptibility to the compound] which affects the expression of TCIM mRNA (PMID 38834875)
- [CYP1A1 protein affects the susceptibility to the compound] which affects the expression of TDG mRNA (PMID 38834875)
- [CYP1A1 protein affects the susceptibility to the compound] which affects the expression of TDH mRNA (PMID 38834875)
- [CYP1A1 protein affects the susceptibility to the compound] which affects the expression of TENT4B mRNA (PMID 38834875)
- [CYP1A1 protein affects the susceptibility to the compound] which affects the expression of TENT5A mRNA (PMID 38834875)
- [CYP1A1 protein affects the susceptibility to the compound] which affects the expression of TERF1 mRNA (PMID 38834875)
- [CYP1A1 protein affects the susceptibility to the compound] which affects the expression of TESC mRNA (PMID 38834875)
- [CYP1A1 protein affects the susceptibility to the compound] which affects the expression of TESK2 mRNA (PMID 38834875)
- [CYP1A1 protein affects the susceptibility to the compound] which affects the expression of TES mRNA (PMID 38834875)
- [CYP1A1 protein affects the susceptibility to the compound] which affects the expression of TET2 mRNA (PMID 38834875)
- [CYP1A1 protein affects the susceptibility to the compound] which affects the expression of TEX2 mRNA (PMID 38834875)
- [CYP1A1 protein affects the susceptibility to the compound] which affects the expression of TFAM mRNA (PMID 38834875)
- [CYP1A1 protein affects the susceptibility to the compound] which affects the expression of TFAP2B mRNA (PMID 38834875)
- [CYP1A1 protein affects the susceptibility to the compound] which affects the expression of TF mRNA (PMID 38834875)
- [CYP1A1 protein affects the susceptibility to the compound] which affects the expression of TGFB2 mRNA (PMID 38834875)
- [CYP1A1 protein affects the susceptibility to the compound] which affects the expression of THAP12 mRNA (PMID 38834875)
- [CYP1A1 protein affects the susceptibility to the compound] which affects the expression of THAP5 mRNA (PMID 38834875)
- [CYP1A1 protein affects the susceptibility to the compound] which affects the expression of THBS1 mRNA (PMID 38834875)
- [CYP1A1 protein affects the susceptibility to the compound] which affects the expression of THPO mRNA (PMID 38834875)
- [CYP1A1 protein affects the susceptibility to the compound] which affects the expression of THRAP3 mRNA (PMID 38834875)
- [CYP1A1 protein affects the susceptibility to the compound] which affects the expression of THUMPD3 mRNA (PMID 38834875)
- [CYP1A1 protein affects the susceptibility to the compound] which affects the expression of THY1 mRNA (PMID 38834875)
- [CYP1A1 protein affects the susceptibility to the compound] which affects the expression of TIAM1 mRNA (PMID 38834875)
- [CYP1A1 protein affects the susceptibility to the compound] which affects the expression of TICRR mRNA (PMID 38834875)
- [CYP1A1 protein affects the susceptibility to the compound] which affects the expression of TIGAR mRNA (PMID 38834875)
- [CYP1A1 protein affects the susceptibility to the compound] which affects the expression of TIGD2 mRNA (PMID 38834875)
- [CYP1A1 protein affects the susceptibility to the compound] which affects the expression of TIMM17B mRNA (PMID 38834875)
- [CYP1A1 protein affects the susceptibility to the compound] which affects the expression of TINF2 mRNA (PMID 38834875)
- [CYP1A1 protein affects the susceptibility to the compound] which affects the expression of TIPARP mRNA (PMID 38834875)
- [CYP1A1 protein affects the susceptibility to the compound] which affects the expression of TJP3 mRNA (PMID 38834875)
- [CYP1A1 protein affects the susceptibility to the compound] which affects the expression of TKFC mRNA (PMID 38834875)
- [CYP1A1 protein affects the susceptibility to the compound] which affects the expression of TLE1 mRNA (PMID 38834875)
- [CYP1A1 protein affects the susceptibility to the compound] which affects the expression of TLE2 mRNA (PMID 38834875)
- [CYP1A1 protein affects the susceptibility to the compound] which affects the expression of TLE4 mRNA (PMID 38834875)
- [CYP1A1 protein affects the susceptibility to the compound] which affects the expression of TLE6 mRNA (PMID 38834875)
- [CYP1A1 protein affects the susceptibility to the compound] which affects the expression of TLL2 mRNA (PMID 38834875)
- [CYP1A1 protein affects the susceptibility to the compound] which affects the expression of TLR2 mRNA (PMID 38834875)
- [CYP1A1 protein affects the susceptibility to the compound] which affects the expression of TM4SF5 mRNA (PMID 38834875)
- [CYP1A1 protein affects the susceptibility to the compound] which affects the expression of TM6SF2 mRNA (PMID 38834875)
- [CYP1A1 protein affects the susceptibility to the compound] which affects the expression of TM7SF2 mRNA (PMID 38834875)
- [CYP1A1 protein affects the susceptibility to the compound] which affects the expression of TMBIM1 mRNA (PMID 38834875)
- [CYP1A1 protein affects the susceptibility to the compound] which affects the expression of TMC6 mRNA (PMID 38834875)
- [CYP1A1 protein affects the susceptibility to the compound] which affects the expression of TMCC1 mRNA (PMID 38834875)
- [CYP1A1 protein affects the susceptibility to the compound] which affects the expression of TMCC3 mRNA (PMID 38834875)
- [CYP1A1 protein affects the susceptibility to the compound] which affects the expression of TMCO1 mRNA (PMID 38834875)
- [CYP1A1 protein affects the susceptibility to the compound] which affects the expression of TMED5 mRNA (PMID 38834875)
- [CYP1A1 protein affects the susceptibility to the compound] which affects the expression of TMEM107 mRNA (PMID 38834875)
- [CYP1A1 protein affects the susceptibility to the compound] which affects the expression of TMEM127 mRNA (PMID 38834875)
- [CYP1A1 protein affects the susceptibility to the compound] which affects the expression of TMEM131 mRNA (PMID 38834875)
- [CYP1A1 protein affects the susceptibility to the compound] which affects the expression of TMEM161B mRNA (PMID 38834875)
- [CYP1A1 protein affects the susceptibility to the compound] which affects the expression of TMEM170A mRNA (PMID 38834875)
- [CYP1A1 protein affects the susceptibility to the compound] which affects the expression of TMEM171 mRNA (PMID 38834875)
- [CYP1A1 protein affects the susceptibility to the compound] which affects the expression of TMEM176A mRNA (PMID 38834875)
- [CYP1A1 protein affects the susceptibility to the compound] which affects the expression of TMEM179B mRNA (PMID 38834875)
- [CYP1A1 protein affects the susceptibility to the compound] which affects the expression of TMEM184A mRNA (PMID 38834875)
- [CYP1A1 protein affects the susceptibility to the compound] which affects the expression of TMEM190 mRNA (PMID 38834875)
- [CYP1A1 protein affects the susceptibility to the compound] which affects the expression of TMEM214 mRNA (PMID 38834875)
- [CYP1A1 protein affects the susceptibility to the compound] which affects the expression of TMEM245 mRNA (PMID 38834875)
- [CYP1A1 protein affects the susceptibility to the compound] which affects the expression of TMEM263 mRNA (PMID 38834875)
- [CYP1A1 protein affects the susceptibility to the compound] which affects the expression of TMEM47 mRNA (PMID 38834875)
- [CYP1A1 protein affects the susceptibility to the compound] which affects the expression of TMEM59L mRNA (PMID 38834875)
- [CYP1A1 protein affects the susceptibility to the compound] which affects the expression of TMEM65 mRNA (PMID 38834875)
- [CYP1A1 protein affects the susceptibility to the compound] which affects the expression of TMEM87A mRNA (PMID 38834875)
- [CYP1A1 protein affects the susceptibility to the compound] which affects the expression of TMEM87B mRNA (PMID 38834875)
- [CYP1A1 protein affects the susceptibility to the compound] which affects the expression of TMEM88B mRNA (PMID 38834875)
- [CYP1A1 protein affects the susceptibility to the compound] which affects the expression of TMEM88 mRNA (PMID 38834875)
- [CYP1A1 protein affects the susceptibility to the compound] which affects the expression of TMPO mRNA (PMID 38834875)
- [CYP1A1 protein affects the susceptibility to the compound] which affects the expression of TMTC3 mRNA (PMID 38834875)
- [CYP1A1 protein affects the susceptibility to the compound] which affects the expression of TNFRSF12A mRNA (PMID 38834875)
- [CYP1A1 protein affects the susceptibility to the compound] which affects the expression of TNFRSF19 mRNA (PMID 38834875)
- [CYP1A1 protein affects the susceptibility to the compound] which affects the expression of TNFRSF1B mRNA (PMID 38834875)
- [CYP1A1 protein affects the susceptibility to the compound] which affects the expression of TNFRSF9 mRNA (PMID 38834875)
- [CYP1A1 protein affects the susceptibility to the compound] which affects the expression of TNKS1BP1 mRNA (PMID 38834875)
- [CYP1A1 protein affects the susceptibility to the compound] which affects the expression of TNKS2 mRNA (PMID 38834875)
- [CYP1A1 protein affects the susceptibility to the compound] which affects the expression of TNNC1 mRNA (PMID 38834875)
- [CYP1A1 protein affects the susceptibility to the compound] which affects the expression of TNP2 mRNA (PMID 38834875)
- [CYP1A1 protein affects the susceptibility to the compound] which affects the expression of TNPO1 mRNA (PMID 38834875)
- [CYP1A1 protein affects the susceptibility to the compound] which affects the expression of TOE1 mRNA (PMID 38834875)
- [CYP1A1 protein affects the susceptibility to the compound] which affects the expression of TOGARAM1 mRNA (PMID 38834875)
- [CYP1A1 protein affects the susceptibility to the compound] which affects the expression of TOP1 mRNA (PMID 38834875)
- [CYP1A1 protein affects the susceptibility to the compound] which affects the expression of TOP2A mRNA (PMID 38834875)
- [CYP1A1 protein affects the susceptibility to the compound] which affects the expression of TOR1AIP1 mRNA (PMID 38834875)
- [CYP1A1 protein affects the susceptibility to the compound] which affects the expression of TOR1AIP2 mRNA (PMID 38834875)
- [CYP1A1 protein affects the susceptibility to the compound] which affects the expression of TP53I3 mRNA (PMID 38834875)
- [CYP1A1 protein affects the susceptibility to the compound] which affects the expression of TPM3 mRNA (PMID 38834875)
- [CYP1A1 protein affects the susceptibility to the compound] which affects the expression of TPP2 mRNA (PMID 38834875)
- [CYP1A1 protein affects the susceptibility to the compound] which affects the expression of TPRA1 mRNA (PMID 38834875)
- [CYP1A1 protein affects the susceptibility to the compound] which affects the expression of TPX2 mRNA (PMID 38834875)
- [CYP1A1 protein affects the susceptibility to the compound] which affects the expression of TRAF1 mRNA (PMID 38834875)
- [CYP1A1 protein affects the susceptibility to the compound] which affects the expression of TRAF3 mRNA (PMID 38834875)
- [CYP1A1 protein affects the susceptibility to the compound] which affects the expression of TRAPPC1 mRNA (PMID 38834875)
- [CYP1A1 protein affects the susceptibility to the compound] which affects the expression of TRDMT1 mRNA (PMID 38834875)
- [CYP1A1 protein affects the susceptibility to the compound] which affects the expression of TREX1 mRNA (PMID 38834875)
- [CYP1A1 protein affects the susceptibility to the compound] which affects the expression of TRIM25 mRNA (PMID 38834875)
- [CYP1A1 protein affects the susceptibility to the compound] which affects the expression of TRIM2 mRNA (PMID 38834875)
- [CYP1A1 protein affects the susceptibility to the compound] which affects the expression of TRIM33 mRNA (PMID 38834875)
- [CYP1A1 protein affects the susceptibility to the compound] which affects the expression of TRIP11 mRNA (PMID 38834875)
- [CYP1A1 protein affects the susceptibility to the compound] which affects the expression of TRMT10A mRNA (PMID 38834875)
- [CYP1A1 protein affects the susceptibility to the compound] which affects the expression of TRMT6 mRNA (PMID 38834875)
- [CYP1A1 protein affects the susceptibility to the compound] which affects the expression of TRNT1 mRNA (PMID 38834875)
- [CYP1A1 protein affects the susceptibility to the compound] which affects the expression of TRPC4 mRNA (PMID 38834875)
- [CYP1A1 protein affects the susceptibility to the compound] which affects the expression of TRPM7 mRNA (PMID 38834875)
- [CYP1A1 protein affects the susceptibility to the compound] which affects the expression of TSHZ1 mRNA (PMID 38834875)
- [CYP1A1 protein affects the susceptibility to the compound] which affects the expression of TSPAN12 mRNA (PMID 38834875)
- [CYP1A1 protein affects the susceptibility to the compound] which affects the expression of TSPAN15 mRNA (PMID 38834875)
- [CYP1A1 protein affects the susceptibility to the compound] which affects the expression of TSPAN9 mRNA (PMID 38834875)
- [CYP1A1 protein affects the susceptibility to the compound] which affects the expression of TSR1 mRNA (PMID 38834875)
- [CYP1A1 protein affects the susceptibility to the compound] which affects the expression of TSTD1 mRNA (PMID 38834875)
- [CYP1A1 protein affects the susceptibility to the compound] which affects the expression of TST mRNA (PMID 38834875)
- [CYP1A1 protein affects the susceptibility to the compound] which affects the expression of TTBK2 mRNA (PMID 38834875)
- [CYP1A1 protein affects the susceptibility to the compound] which affects the expression of TTC14 mRNA (PMID 38834875)
- [CYP1A1 protein affects the susceptibility to the compound] which affects the expression of TTC19 mRNA (PMID 38834875)
- [CYP1A1 protein affects the susceptibility to the compound] which affects the expression of TTC26 mRNA (PMID 38834875)
- [CYP1A1 protein affects the susceptibility to the compound] which affects the expression of TTK mRNA (PMID 38834875)
- [CYP1A1 protein affects the susceptibility to the compound] which affects the expression of TTLL7 mRNA (PMID 38834875)
- [CYP1A1 protein affects the susceptibility to the compound] which affects the expression of TXLNA mRNA (PMID 38834875)
- [CYP1A1 protein affects the susceptibility to the compound] which affects the expression of TXLNG mRNA (PMID 38834875)
- [CYP1A1 protein affects the susceptibility to the compound] which affects the expression of TYW3 mRNA (PMID 38834875)
- [CYP1A1 protein affects the susceptibility to the compound] which affects the expression of U2SURP mRNA (PMID 38834875)
- [CYP1A1 protein affects the susceptibility to the compound] which affects the expression of UACA mRNA (PMID 38834875)
- [CYP1A1 protein affects the susceptibility to the compound] which affects the expression of UBA1 mRNA (PMID 38834875)
- [CYP1A1 protein affects the susceptibility to the compound] which affects the expression of UBN1 mRNA (PMID 38834875)
- [CYP1A1 protein affects the susceptibility to the compound] which affects the expression of UBN2 mRNA (PMID 38834875)
- [CYP1A1 protein affects the susceptibility to the compound] which affects the expression of UBR2 mRNA (PMID 38834875)
- [CYP1A1 protein affects the susceptibility to the compound] which affects the expression of UBXN2A mRNA (PMID 38834875)
- [CYP1A1 protein affects the susceptibility to the compound] which affects the expression of UBXN4 mRNA (PMID 38834875)
- [CYP1A1 protein affects the susceptibility to the compound] which affects the expression of UCP2 mRNA (PMID 38834875)
- [CYP1A1 protein affects the susceptibility to the compound] which affects the expression of UFM1 mRNA (PMID 38834875)
- [CYP1A1 protein affects the susceptibility to the compound] which affects the expression of UHMK1 mRNA (PMID 38834875)
- [CYP1A1 protein affects the susceptibility to the compound] which affects the expression of ULBP13 mRNA (PMID 38834875)
- [CYP1A1 protein affects the susceptibility to the compound] which affects the expression of UNC119B mRNA (PMID 38834875)
- [CYP1A1 protein affects the susceptibility to the compound] which affects the expression of UNC13D mRNA (PMID 38834875)
- [CYP1A1 protein affects the susceptibility to the compound] which affects the expression of UNC5B mRNA (PMID 38834875)
- [CYP1A1 protein affects the susceptibility to the compound] which affects the expression of UPF1 mRNA (PMID 38834875)
- [CYP1A1 protein affects the susceptibility to the compound] which affects the expression of UPF3B mRNA (PMID 38834875)
- [CYP1A1 protein affects the susceptibility to the compound] which affects the expression of URI1 mRNA (PMID 38834875)
- [CYP1A1 protein affects the susceptibility to the compound] which affects the expression of URM1 mRNA (PMID 38834875)
- [CYP1A1 protein affects the susceptibility to the compound] which affects the expression of USH1C mRNA (PMID 38834875)
- [CYP1A1 protein affects the susceptibility to the compound] which affects the expression of USP12 mRNA (PMID 38834875)
- [CYP1A1 protein affects the susceptibility to the compound] which affects the expression of USP13 mRNA (PMID 38834875)
- [CYP1A1 protein affects the susceptibility to the compound] which affects the expression of USP16 mRNA (PMID 38834875)
- [CYP1A1 protein affects the susceptibility to the compound] which affects the expression of USP20 mRNA (PMID 38834875)
- [CYP1A1 protein affects the susceptibility to the compound] which affects the expression of USP24 mRNA (PMID 38834875)
- [CYP1A1 protein affects the susceptibility to the compound] which affects the expression of USP25 mRNA (PMID 38834875)
- [CYP1A1 protein affects the susceptibility to the compound] which affects the expression of USP2 mRNA (PMID 38834875)
- [CYP1A1 protein affects the susceptibility to the compound] which affects the expression of USP30 mRNA (PMID 38834875)
- [CYP1A1 protein affects the susceptibility to the compound] which affects the expression of USP32 mRNA (PMID 38834875)
- [CYP1A1 protein affects the susceptibility to the compound] which affects the expression of USP34 mRNA (PMID 38834875)
- [CYP1A1 protein affects the susceptibility to the compound] which affects the expression of USP45 mRNA (PMID 38834875)
- [CYP1A1 protein affects the susceptibility to the compound] which affects the expression of USP46 mRNA (PMID 38834875)
- [CYP1A1 protein affects the susceptibility to the compound] which affects the expression of USP48 mRNA (PMID 38834875)
- [CYP1A1 protein affects the susceptibility to the compound] which affects the expression of USP53 mRNA (PMID 38834875)
- [CYP1A1 protein affects the susceptibility to the compound] which affects the expression of USP8 mRNA (PMID 38834875)
- [CYP1A1 protein affects the susceptibility to the compound] which affects the expression of USPL1 mRNA (PMID 38834875)
- [CYP1A1 protein affects the susceptibility to the compound] which affects the expression of UTP20 mRNA (PMID 38834875)
- [CYP1A1 protein affects the susceptibility to the compound] which affects the expression of UTP25 mRNA (PMID 38834875)
- [CYP1A1 protein affects the susceptibility to the compound] which affects the expression of UTRN mRNA (PMID 38834875)
- [CYP1A1 protein affects the susceptibility to the compound] which affects the expression of UXS1 mRNA (PMID 38834875)
- [CYP1A1 protein affects the susceptibility to the compound] which affects the expression of VCAN mRNA (PMID 38834875)
- [CYP1A1 protein affects the susceptibility to the compound] which affects the expression of VCPKMT mRNA (PMID 38834875)
- [CYP1A1 protein affects the susceptibility to the compound] which affects the expression of VEGFA mRNA (PMID 38834875)
- [CYP1A1 protein affects the susceptibility to the compound] which affects the expression of VEGFB mRNA (PMID 38834875)
- [CYP1A1 protein affects the susceptibility to the compound] which affects the expression of VEGFC mRNA (PMID 38834875)
- [CYP1A1 protein affects the susceptibility to the compound] which affects the expression of VEZT mRNA (PMID 38834875)
- [CYP1A1 protein affects the susceptibility to the compound] which affects the expression of VILL mRNA (PMID 38834875)
- [CYP1A1 protein affects the susceptibility to the compound] which affects the expression of VPS13A mRNA (PMID 38834875)
- [CYP1A1 protein affects the susceptibility to the compound] which affects the expression of VPS13C mRNA (PMID 38834875)
- [CYP1A1 protein affects the susceptibility to the compound] which affects the expression of VPS53 mRNA (PMID 38834875)
- [CYP1A1 protein affects the susceptibility to the compound] which affects the expression of VSIG8 mRNA (PMID 38834875)
- [CYP1A1 protein affects the susceptibility to the compound] which affects the expression of WASF2 mRNA (PMID 38834875)
- [CYP1A1 protein affects the susceptibility to the compound] which affects the expression of WASHC4 mRNA (PMID 38834875)
- [CYP1A1 protein affects the susceptibility to the compound] which affects the expression of WBP4 mRNA (PMID 38834875)
- [CYP1A1 protein affects the susceptibility to the compound] which affects the expression of WC1 mRNA (PMID 38834875)
- [CYP1A1 protein affects the susceptibility to the compound] which affects the expression of WDHD1 mRNA (PMID 38834875)
- [CYP1A1 protein affects the susceptibility to the compound] which affects the expression of WDR33 mRNA (PMID 38834875)
- [CYP1A1 protein affects the susceptibility to the compound] which affects the expression of WDR3 mRNA (PMID 38834875)
- [CYP1A1 protein affects the susceptibility to the compound] which affects the expression of WFS1 mRNA (PMID 38834875)
- [CYP1A1 protein affects the susceptibility to the compound] which affects the expression of WRN mRNA (PMID 38834875)
- [CYP1A1 protein affects the susceptibility to the compound] which affects the expression of WT1 mRNA (PMID 38834875)
- [CYP1A1 protein affects the susceptibility to the compound] which affects the expression of WWC1 mRNA (PMID 38834875)
- [CYP1A1 protein affects the susceptibility to the compound] which affects the expression of XPC mRNA (PMID 38834875)
- [CYP1A1 protein affects the susceptibility to the compound] which affects the expression of XRN1 mRNA (PMID 38834875)
- [CYP1A1 protein affects the susceptibility to the compound] which affects the expression of YBX1 mRNA (PMID 38834875)
- [CYP1A1 protein affects the susceptibility to the compound] which affects the expression of YBX3 mRNA (PMID 38834875)
- [CYP1A1 protein affects the susceptibility to the compound] which affects the expression of YIPF3 mRNA (PMID 38834875)
- [CYP1A1 protein affects the susceptibility to the compound] which affects the expression of YLPM1 mRNA (PMID 38834875)
- [CYP1A1 protein affects the susceptibility to the compound] which affects the expression of YPEL3 mRNA (PMID 38834875)
- [CYP1A1 protein affects the susceptibility to the compound] which affects the expression of YPEL4 mRNA (PMID 38834875)
- [CYP1A1 protein affects the susceptibility to the compound] which affects the expression of YTHDC1 mRNA (PMID 38834875)
- [CYP1A1 protein affects the susceptibility to the compound] which affects the expression of YTHDF2 mRNA (PMID 38834875)
- [CYP1A1 protein affects the susceptibility to the compound] which affects the expression of YWHAZ mRNA (PMID 38834875)
- [CYP1A1 protein affects the susceptibility to the compound] which affects the expression of YY1 mRNA (PMID 38834875)
- [CYP1A1 protein affects the susceptibility to the compound] which affects the expression of ZBTB11 mRNA (PMID 38834875)
- [CYP1A1 protein affects the susceptibility to the compound] which affects the expression of ZBTB16 mRNA (PMID 38834875)
- [CYP1A1 protein affects the susceptibility to the compound] which affects the expression of ZBTB21 mRNA (PMID 38834875)
- [CYP1A1 protein affects the susceptibility to the compound] which affects the expression of ZBTB41 mRNA (PMID 38834875)
- [CYP1A1 protein affects the susceptibility to the compound] which affects the expression of ZBTB43 mRNA (PMID 38834875)
- [CYP1A1 protein affects the susceptibility to the compound] which affects the expression of ZBTB8OS mRNA (PMID 38834875)
- [CYP1A1 protein affects the susceptibility to the compound] which affects the expression of ZC3H11A mRNA (PMID 38834875)
- [CYP1A1 protein affects the susceptibility to the compound] which affects the expression of ZC3H13 mRNA (PMID 38834875)
- [CYP1A1 protein affects the susceptibility to the compound] which affects the expression of ZC3H15 mRNA (PMID 38834875)
- [CYP1A1 protein affects the susceptibility to the compound] which affects the expression of ZC3H8 mRNA (PMID 38834875)
- [CYP1A1 protein affects the susceptibility to the compound] which affects the expression of ZC3HAV1 mRNA (PMID 38834875)
- [CYP1A1 protein affects the susceptibility to the compound] which affects the expression of ZC4H2 mRNA (PMID 38834875)
- [CYP1A1 protein affects the susceptibility to the compound] which affects the expression of ZCCHC10 mRNA (PMID 38834875)
- [CYP1A1 protein affects the susceptibility to the compound] which affects the expression of ZCCHC14 mRNA (PMID 38834875)
- [CYP1A1 protein affects the susceptibility to the compound] which affects the expression of ZCCHC2 mRNA (PMID 38834875)
- [CYP1A1 protein affects the susceptibility to the compound] which affects the expression of ZCCHC8 mRNA (PMID 38834875)
- [CYP1A1 protein affects the susceptibility to the compound] which affects the expression of ZCCHC9 mRNA (PMID 38834875)
- [CYP1A1 protein affects the susceptibility to the compound] which affects the expression of ZDHHC21 mRNA (PMID 38834875)
- [CYP1A1 protein affects the susceptibility to the compound] which affects the expression of ZEB2 mRNA (PMID 38834875)
- [CYP1A1 protein affects the susceptibility to the compound] which affects the expression of ZFHX4 mRNA (PMID 38834875)
- [CYP1A1 protein affects the susceptibility to the compound] which affects the expression of ZFP30 mRNA (PMID 38834875)
- [CYP1A1 protein affects the susceptibility to the compound] which affects the expression of ZFP36L1 mRNA (PMID 38834875)
- [CYP1A1 protein affects the susceptibility to the compound] which affects the expression of ZFP57 mRNA (PMID 38834875)

Compound: Aflatoxin B1 (MeSH D016604)
